BCL10-CARD9-CASP8-MALT1-PYCARD inflammasome complex
Homo sapiens, CORUM

Binding of the extracellular sensor dectin-1 to pathogens triggered the formation and activation of a noncanonical inflammasome complex consisting of CARD9, Bcl-10, MALT1, caspase-8 and ASC, which processed pro-IL-1beta into mature, bioactive IL-1beta.

Synonyms: CARD9-BCL10-MALT1-ASC-CASP8 inflammasome complex
Functions: pattern recognition receptor signaling pathway; stimulatory C-type lectin receptor signaling pathway; positive regulation of interleukin-1 beta production; innate immune response; regulation of inflammatory response; defense response to fungus; canonical inflammasome complex; cytokine precursor processing
Cell line: Dendritic cells, stimulated with dectin-1 agonist curdlan
Purification: coimmunoprecipitation
Reference: PMID 22267217

Subunits (5):
- BCL10 (BCL10 immune signaling adaptor): B-cell lymphoma/leukemia 10
- CARD9 (caspase recruitment domain family member 9): Caspase recruitment domain-containing protein 9
- CASP8 (caspase 8): Caspase-8
- MALT1 (MALT1 paracaspase): Mucosa-associated lymphoid tissue lymphoma translocation protein 1
- PYCARD (PYD and CARD domain containing): Apoptosis-associated speck-like protein containing a CARD
